MNXR175575: (-)-bornyl diphosphate hydrolase

Reaction: diphosphate + (-)-borneol + 3 H(+) = (+)-bornyl diphosphate + H2O
Mass and charge balanced.
Compounds:
- diphosphate (MNXM11; chebi:33019), HO7P2, charge -3, SMILES [H]OP(=O)([O-])OP(=O)([O-])[O-]
- (-)-borneol (MNXM1371485; metacycM:CPD-1908), C10H18O, charge 0, SMILES CC1(C)[C@H]2CC[C@]1(C)C(O)C2
- H(+) (MNXM1; mnx:PROTON), H, charge 1, SMILES [H+]
- (+)-bornyl diphosphate (MNXM734449; chebi:15395), C10H20O7P2, charge 0, SMILES CC1(C)[C@@H]2CC[C@@]1(C)[C@@H](OP(=O)(O)OP(=O)(O)O)C2
- H2O (WATER; mnx:WATER), H2O, charge 0, SMILES [H]O[H]
EC numbers: 3.1.3.-

The same reaction in each source database:
- ModelSEED rxn20208 ((-)-bornyl diphosphate hydrolase; RXN-13047.c): H2O + (+)-Bornyl-diphosphate = PPi + H+ + (-)-Borneol
